hsa-miR-148a
Organism: Homo sapiens
Identifier: MIMAT0000243

Regulation collected from pathway and interaction resources:
- DNMT1 (DNA (cytosine-5)-methyltransferase 1) represses transcription of hsa-miR-148a [TransmiR; PMID 22935141, 25328136]
- EGR1 (Early growth response protein 1) induces transcription of hsa-miR-148a [TransmiR; PMID 20811575, 25703326]
- TP53 (Cellular tumor antigen p53) activates (majority of sources) or inhibits hsa-miR-148a [TransmiR; PMID 23321675, 26886852]
- BRCA1 (Breast cancer type 1 susceptibility protein) regulates transcription of hsa-miR-148a [TransmiR; PMID 22936386]
- CREB1 (Cyclic AMP-responsive element-binding protein 1) induces transcription of hsa-miR-148a [TransmiR; PMID 26001136]
- GATA1 (Erythroid transcription factor) induces transcription of hsa-miR-148a [TransmiR; PMID 25277193]
- GATA2 (Endothelial transcription factor GATA-2) induces transcription of hsa-miR-148a [TransmiR; PMID 25277193]
- IL6 (Interleukin-6) represses transcription of hsa-miR-148a [TransmiR; PMID 20146264]
- MYB (Transcriptional activator Myb) represses transcription of hsa-miR-148a [TransmiR; PMID 21455217]
- MYC (Myc proto-oncogene protein) represses transcription of hsa-miR-148a [TransmiR; PMID 27906180]
- NFKB1 (Nuclear factor NF-kappa-B p105 subunit) induces transcription of hsa-miR-148a [TransmiR; PMID 25971746]
- USF1 (Upstream stimulatory factor 1) induces transcription of hsa-miR-148a [TransmiR; PMID 25277193]